Pathway figure: Serotonin-dependent (Q) and adenosine-dependent (S) pathways to phrenic motor facilitation (pMF) interact via powerful cross-talk inhibition
Paper: Circulatory control of phrenic motor plasticity. Raphael R. Perim, et al. Respir Physiol Neurobiol. ;265:19-23. PMC7296465, F1
Text mining of the figure suggests these Homo sapiens genes: GANAB, TPT1, H3P1, ADO, IGKV2D-29, PRKAR1A, PRKAR1B, PRKAR2A, PRKAR2B, PRKACA, PRKACB, PRKACG, PRRT2, PRKCA, PRKCB, PRKCD, PRKCE, PRKCG, PRKCH, PRKCI, PRKCQ, PRKCZ, PRKD3

Caption: Serotonin-dependent (Q) and adenosine-dependent (S) pathways to phrenic motor facilitation (pMF) interact via powerful cross-talk inhibition. In our working model, the Q pathway is induced by 5-HT2 receptor activation on phrenic motor neurons due to AIH-induced increases in raphe neuron activity and serotonin release within the phrenic motor nucleus. However, AIH also activates 5-HT7 receptors, which constrain the dominant Q pathway (not shown). On the other hand, as local spinal tissue PO2 decreases, extracellular adenosine accumulation (ADO) contributes to the now dominant S pathway, over-riding the Q pathway via PKA-dependent cross-talk inhibition. Spinal tissue PO2 will depend on the prevailing arterial PO2 blood hemoglobin concentration (and oxygen concentration), tissue metabolic rate and perfusion of the phrenic motor nucleus. Thus, factors other than the arterial PO2 within hypoxic episodes, such as blood hemoglobin concentration and local perfusion, may shift the relative Q versus S pathway balance. “Standard” mAIH protocols could equally activate these pathways, canceling phrenic motor plasticity.
